Kinetic measurements of one enzymatic reaction
Rattus norvegicus: phenylalanine 4-monooxygenase (EC 1.14.16.1).
  - forward direction; rate law Michaelis-Menten; pH 6.8, 25 °C; Km(6,7-Dimethyl-tetrahydropteridine) 6.5e-05 M, concentration(L-Phenylalanine) 0.0002 M, Vmax 1.333e-05 mol s^-1 g^-1
Rattus norvegicus: phenylalanine 4-monooxygenase (EC 1.14.16.1), Pah (P04176). Source: The activation of rat liver phenylalanine hydroxylase by limited proteolysis, lysolecithin, and tocopherol phosphate. Changes in conformation and catalytic properties (PMID 6501308).
  - forward direction; tissue liver; rate law Michaelis-Menten; pH 6.8, 25 °C; Km(6,7-Dimethyl-tetrahydropteridine) 0.000105 M, concentration(L-Phenylalanine) 0.0002 M, Vmax 1.333e-05 mol s^-1 g^-1

Reaction: L-Phenylalanine + O2 + 6,7-Dimethyl-tetrahydropteridine <-> H2O + L-Tyrosine + 6,7-Dimethyl-dihydropteridine (SABIO-RK)
MetaNetX Reaction: MNXR130777